Automatic matches of the figure's words to Homo sapiens gene names (unchecked): AGO4

Caption: Figure 1. Model of the RNA-directed DNA methylation (RdDM) pathway, adapted from., Multi-subunit DNA-dependent RNA Polymerase IV (Pol IV) generates single stranded RNAs, which are used as a template by RNA-dependent RNA polymerase 2 (RDR2) to generate double-stranded RNAs (dsRNAs). DICER-LIKE 3 (DCL3) processes dsRNAs into 24 nucleotide RNAs that become methylated by the RNA-methyltransferase HEN1 and subsequently recruited by the AGO4-RISC complex to targeted genomic sites via interaction with the DNA-dependent RNA Polymerase V (Pol V). Pol V is required for DNA methyltransferase activity by DRM1, DRM2 and CMT3 and chromatin remodelling enzymes DRD, CLSY and KYP. The RdDM pathway targets cytosine (C) methylation at non-CpG sites. Signaling components affected in the mutants tested for transgenerational SAR are shown in color; green: enzymes in the siRNA machinery; red: chromatin remodelling enzymes; blue: DNA methyltransferase enzymes.
Paper: The epigenetic machinery controlling transgenerational systemic acquired resistance. Estrella Luna, et al. Plant Signal Behav. 2012 Jun 1;7(6):615-618. PMC3442853, F1
Pathway figure: The epigenetic machinery controlling transgenerational systemic acquired resistance
